L-isoleucine biosynthesis in Brucella melitensis biotype 2 (strain ATCC 23457)

Class: Amino-acid biosynthesis

Sub-pathway: L-isoleucine from 2-oxobutanoate
Step 2 of 4: Ketol-acid reductoisomerase (NADP(+)), gene ilvC (BMEA_A1427), UniProt C0RE20, EC 1.1.1.86
  (2R)-2,3-dihydroxy-3-methylbutanoate + NADP(+) = (2S)-2-acetolactate + NADPH + H(+) [RHEA:22068]
  (2R,3R)-2,3-dihydroxy-3-methylpentanoate + NADP(+) = (S)-2-ethyl-2-hydroxy-3-oxobutanoate + NADPH + H(+) [RHEA:13493]
  Cofactors: Mg(2+)
  Function: Involved in the biosynthesis of branched-chain amino acids (BCAA). Catalyzes an alkyl-migration followed by a ketol-acid reduction of (S)-2-acetolactate (S2AL) to yield (R)-2,3-dihydroxy-isovalerate. In the isomerase reaction, S2AL is rearranged via a Mg-dependent methyl migration to produce 3-hydroxy-3-methyl-2-ketobutyrate (HMKB). In the reductase reaction, this 2-ketoacid undergoes a metal-dependent reduction by NADPH to yield (R)-2,3-dihydroxy-isovalerate.
  Evidence for the pathway: by sequence model
Step 3 of 4: Dihydroxy-acid dehydratase, gene ilvD (BMEA_A0105), UniProt C0RGF9, EC 4.2.1.9
  (2R)-2,3-dihydroxy-3-methylbutanoate => 3-methyl-2-oxobutanoate + H2O [RHEA:24809]
  (2R,3R)-2,3-dihydroxy-3-methylpentanoate => (S)-3-methyl-2-oxopentanoate + H2O [RHEA:27694]
  Cofactors: [2Fe-2S] cluster, Mg(2+)
  Function: Functions in the biosynthesis of branched-chain amino acids. Catalyzes the dehydration of (2R,3R)-2,3-dihydroxy-3-methylpentanoate (2,3-dihydroxy-3-methylvalerate) into 2-oxo-3-methylpentanoate (2-oxo-3-methylvalerate) and of (2R)-2,3-dihydroxy-3-methylbutanoate (2,3-dihydroxyisovalerate) into 2-oxo-3-methylbutanoate (2-oxoisovalerate), the penultimate precursor to L-isoleucine and L-valine, respectively.
  Evidence for the pathway: by sequence model
